Fbxw7 (MGI:MGI:1354695)
Organism: Mus musculus
Type: Gene Ontology causal activity model

Annotated activities:
- Fbxw7 acts causally upstream of or within protein destabilization [direct assay: PMID 18625840]
- Fbxw7 acts causally upstream of or within Notch signaling pathway [direct assay: PMID 11425854]
- Fbxw7 acts causally upstream of or within negative regulation of RNA polymerase II regulatory region sequence-specific DNA binding [direct assay: PMID 18625840]
- Fbxw7 acts causally upstream of or within lung development [mutant phenotype: PMID 21503901]
- Fbxw7 acts causally upstream of or within protein ubiquitination [sequence orthology: PMID 12354302]
- Fbxw7 acts causally upstream of or within vasculogenesis [mutant phenotype: PMID 21503901]
- Fbxw7 has protein binding; input Notch1 [physical interaction: PMID 11425854]
- Fbxw7 has protein binding; input Npm1 [physical interaction: PMID 18625840]
Other statements:
- Fbxw7 (located in Golgi apparatus) [direct assay: PMID 11735228]
- Fbxw7 (located in cytoplasm) [author statement supported by traceable reference: PMID 11425854]
- Fbxw7 (located in endoplasmic reticulum) [direct assay: PMID 11735228]
- Fbxw7 (located in not nucleus) [direct assay: PMID 11735228]
- Fbxw7 (located in nucleolus) [direct assay: PMID 18625840]
- Fbxw7 (located in nucleus) [direct assay: PMID 18625840]